Epidermal growth factor receptor (EGFR)–related signaling pathway in metastatic colorectal cancer
Molecular Testing for Gastrointestinal Cancer. Hye Seung Lee, et al. J Pathol Transl Med. 2017 Mar;51(2):103-121. PMC5357760, Fig. 2

Epidermal growth factor receptor (EGFR)–related signaling pathway in metastatic colorectal cancer. Anti-EGFR antibodies are able to block downstream signal of EGFR in wild type RAS and RAF (left), but unable to block in mutant RAS or RAF (right). mTOR, mammalian target of rapamycin; MAPK, mitogen-activated protein kinase.

Automatic matches of the figure's words to Homo sapiens gene names (unchecked): EGFR, PIK3CA, MTOR
